Reaction: leucocyanidin,2-oxoglutarate:oxygen oxidoreductase
KEGG reaction R06540

Equation
cis-3,4-Leucopelargonidin + 2-Oxoglutarate + Oxygen <=> Dihydrokaempferol + Succinate + CO2 + H2O

Compounds
H2O (C00001, H2O)
Oxygen (C00007, O2)
CO2 (C00011, CO2)
2-Oxoglutarate (C00026, C5H6O5)
Succinate (C00042, C4H6O4)
Dihydrokaempferol (C00974, C15H12O6)
cis-3,4-Leucopelargonidin (C03648, C15H14O6)

Substrate-product pairs
Dihydrokaempferol / cis-3,4-Leucopelargonidin (RC00235)

Pathways
Flavonoid biosynthesis (map00941)
Metabolic pathways (map01100)
Biosynthesis of secondary metabolites (map01110)

Enzymes
anthocyanidin synthase (EC 1.14.20.4)

Orthologs
anthocyanidin synthase (ANS, K05277): Arabidopsis AT4G22870, LDOX

Comment
leucocyanidin oxygenase
